# 23S rRNA (guanine745-N1)-methyltransferase
KEGG ortholog K00563
Symbol: rlmA1
EC: 2.1.1.187

[Reactions catalysed]
  S-Adenosyl-L-methionine + rRNA <=> S-Adenosyl-L-homocysteine + rRNA containing N1-methylguanine (R07233)

[Functional classification]
  KEGG Orthology (KO) > Brite Hierarchies > Protein families: genetic information processing > Ribosome biogenesis
  Enzymes > 2. Transferases > 2.1  Transferring one-carbon groups > 2.1.1  Methyltransferases > 2.1.1.187  23S rRNA (guanine745-N1)-methyltransferase
  Ribosome biogenesis > Prokaryotic type > rRNA modification factors > 23S rRNA modification factors

[Genes in model organisms]
  Escherichia coli K-12 MG1655: rlmA
  Bacillus subtilis subsp. subtilis 168: yxjB
  Pseudomonas aeruginosa PAO1: rrmA

[Cross-references]
  COG: COG0500
  GO: 0052911

[References]
  Liu M et al. Methylation of 23S rRNA nucleotide G745 is a secondary function of the RlmAI methyltransferase. RNA 10:1713-20 (2004) doi:10.1261/rna.7820104
